Type: complex
Organism: Homo sapiens

Curated causal relations that act on it:
1. CAPN1 (Calpain-1 catalytic subunit) up-regulates the activity of [this complex] by cleavage.
  Evidence (PMID 25969760; Homo sapiens, Alzheimer disease specific cell type): Calpains also modulate the activity of CDK5. Physiologically, CDK 5 is activated by p35 and its cleaved product p25. The latter has a longer half life than p35 and therefore it is a more potent activator of CDK5. The cleavage of p35 to p25 is mediated by calpain
2. CAPN2 (Calpain-2 catalytic subunit) up-regulates the activity of [this complex] by cleavage.
  Evidence (PMID 25969760; Homo sapiens, Alzheimer disease specific cell type): Calpains also modulate the activity of CDK5. Physiologically, CDK 5 is activated by p35 and its cleaved product p25. The latter has a longer half life than p35 and therefore it is a more potent activator of CDK5. The cleavage of p35 to p25 is mediated by calpain
3. CAPN3 (Calpain-3) up-regulates the activity of [this complex] by cleavage.
  Evidence (PMID 25969760; Homo sapiens): Calpains also modulate the activity of CDK5. Physiologically, CDK 5 is activated by p35 and its cleaved product p25. The latter has a longer half life than p35 and therefore it is a more potent activator of CDK5. The cleavage of p35 to p25 is mediated by calpain
4. CDK5 (Cyclin-dependent kinase 5) is a component of [this complex].
  Evidence (PMID 11331872; Homo sapiens): Induced p35 forms a complex with Cdk5 and activates its kinase activity
5. CDK5R1 (Cyclin-dependent kinase 5 activator 1) is a component of [this complex].
  Evidence (PMID 11331872; Homo sapiens): Induced p35 forms a complex with Cdk5 and activates its kinase activity

Regulated entity: CDK5/CDK5R1
Identifier: SIGNOR-C144
Members: CDK5, CDK5R1